A KEGG ortholog group

[Functional classification]
  KEGG Orthology (KO) > Not Included in Pathway or Brite > Unclassified: metabolism > Glycan metabolism

Name of this ortholog: exopolysaccharide production regulatory protein
KEGG ortholog K16565
Symbol: exoX, syrA

[Cross-references]
  COG: COG2120

[References]
  Skorupska A et al. Rhizobial exopolysaccharides: genetic control and symbiotic functions. Microb Cell Fact 5:7 (2006) doi:10.1186/1475-2859-5-7
  Reed JW et al. Rhizobium meliloti exoG and exoJ mutations affect the exoX-exoY system for modulation of exopolysaccharide production. J Bacteriol 173:3776-88 (1991) PMID:2050634
  Barnett MJ et al. Multiple genetic controls on Rhizobium meliloti syrA, a regulator of exopolysaccharide abundance. Genetics 148:19-32 (1998) PMID:9475718
